S-adenosyl-L-methionine biosynthesis in Salmonella agona (strain SL483)

Class: Amino-acid biosynthesis

Sub-pathway: S-adenosyl-L-methionine from L-methionine
Step 1 of 1: S-adenosylmethionine synthase, gene metK (SeAg_B3252), UniProt B5F5L4, EC 2.5.1.6
  L-methionine + ATP + H2O = S-adenosyl-L-methionine + phosphate + diphosphate [RHEA:21080]
  Cofactors: Mg(2+), K(+)
  Location: Cytoplasm
  Evidence for the pathway: by sequence model
